RHEA:47664: N(6)-glutaryl-L-lysyl-[protein] + NAD(+) + H2O = 2''-O-glutaryl-ADP-D-ribose + nicotinamide + L-lysyl-[protein]

Left side:
- N(6)-glutaryl-L-lysyl-[protein]: GENERIC:11875; reactive part N(6)-glutaryl-L-lysine residue (CHEBI:87828)
- NAD(+) [NAD(1−)]: CHEBI:57540; formula C21H26N7O14P2, charge -1; SMILES NC(=O)c1ccc[n+]([C@@H]2O[C@H](COP(=O)([O-])OP(=O)([O-])OC[C@H]3O[C@@H](n4cnc5c(N)ncnc54)[C@H](O)[C@@H]3O)[C@@H](O)[C@H]2O)c1
- H2O [water]: CHEBI:15377; formula H2O, charge 0; SMILES O
Right side:
- 2''-O-glutaryl-ADP-D-ribose [2''-O-glutaryl-ADP-D-ribose(3−)]: CHEBI:87829; formula C20H26N5O17P2, charge -3; SMILES Nc1ncnc2c1ncn2[C@@H]1O[C@H](COP(=O)([O-])OP(=O)([O-])OC[C@H]2OC(O)[C@H](OC(=O)CCCC(=O)[O-])[C@@H]2O)[C@@H](O)[C@H]1O
- nicotinamide: CHEBI:17154; formula C6H6N2O, charge 0; SMILES NC(=O)c1cccnc1
- L-lysyl-[protein]: GENERIC:9752; reactive part L-lysine residue (CHEBI:29969)
Reaction SMILES (left to right): *N[C@@H](CCCCNC(=O)CCCC(=O)[O-])C(*)=O.NC(=O)C1=CC=C[N+]([C@@H]2O[C@H](COP(=O)([O-])OP(=O)([O-])OC[C@H]3O[C@@H](N4C=NC5=C4N=CN=C5N)[C@H](O)[C@@H]3O)[C@@H](O)[C@H]2O)=C1.[H]O[H]>>NC1=C2/N=C\N([C@@H]3O[C@H](COP(=O)([O-])OP(=O)([O-])OC[C@H]4OC(O)[C@H](OC(=O)CCCC(=O)[O-])[C@@H]4O)[C@@H](O)[C@H]3O)C2=NC=N1.NC(=O)C1=CC=CN=C1.*N[C@@H](CCCC[NH3+])C(*)=O
Status: approved, chemically balanced.
Gene Ontology function: GO:0061697 protein-glutaryllysine deglutarylase activity
Specific form of: N(6)-acyl-L-lysyl-[protein] + NAD(+) + H2O = 2''-O-acyl-ADP-D-ribose + nicotinamide + L-lysyl-[protein] (RHEA:54172)

Enzymes curated in Swiss-Prot (23 proteins, 18 organisms):
- Homo sapiens (Human): SIRT7, NAD-dependent protein deacetylase sirtuin-7 (Q9NRC8; physiological direction left-to-right; experimental; PMID:31542297); SIRT5, NAD-dependent protein deacylase sirtuin-5, mitochondrial (Q9NXA8; experimental; PMID:24703693)
- Mus musculus (Mouse): Sirt7, NAD-dependent protein deacetylase sirtuin-7 (Q8BKJ9; physiological direction left-to-right; by similarity); Sirt5, NAD-dependent protein deacylase sirtuin-5, mitochondrial (Q8K2C6; experimental; PMID:24703693)
- Bos taurus (Bovine): SIRT7, NAD-dependent protein deacetylase sirtuin-7 (Q0P595; physiological direction left-to-right; by similarity); SIRT5, NAD-dependent protein deacylase sirtuin-5, mitochondrial (Q3ZBQ0; by sequence model)
- Candida albicans (strain SC5314 / ATCC MYA-2876) (Yeast): CAALFM_C102740CA, NAD-dependent protein deacylase (Q5AI90; by sequence model)
- Canis lupus familiaris (Dog) (Canis familiaris): SIRT5, NAD-dependent protein deacylase sirtuin-5, mitochondrial (E2RDZ6; by sequence model)
- Coprinopsis cinerea (strain Okayama-7 / 130 / ATCC MYA-4618 / FGSC 9003) (Inky cap fungus) (Hormographiella aspergillata): CC1G_00083, NAD-dependent protein deacylase (A8NWP2; by sequence model)
- Danio rerio (Zebrafish) (Brachydanio rerio): sirt5, NAD-dependent protein deacylase sirtuin-5, mitochondrial (Q6DHI5; by sequence model)
- Daphnia pulex (Water flea): DAPPUDRAFT_195469, NAD-dependent protein deacylase (E9GD30; by sequence model)
- Gallus gallus (Chicken): SIRT5, NAD-dependent protein deacylase sirtuin-5, mitochondrial (E1BRE2; by sequence model)
- Leishmania major: SIR2rp3, NAD-dependent protein deacylase SIR2rp3 (Q4Q2Y6; by sequence model)
- Macaca mulatta (Rhesus macaque): SIRT5, NAD-dependent protein deacylase sirtuin-5, mitochondrial (F7EZ75; by sequence model)
- Monodelphis domestica (Gray short-tailed opossum): SIRT5, NAD-dependent protein deacylase sirtuin-5, mitochondrial (F7D4X9; by sequence model)
- Physcomitrium patens (Spreading-leaved earth moss) (Physcomitrella patens): SRT1505, NAD-dependent protein deacylase (A9SDL4; by sequence model)
- Pongo abelii (Sumatran orangutan) (Pongo pygmaeus abelii): SIRT5, NAD-dependent protein deacylase sirtuin-5, mitochondrial (Q5R6G3; by sequence model)
- Rattus norvegicus (Rat): Sirt7, NAD-dependent protein deacetylase sirtuin-7 (B2RZ55; physiological direction left-to-right; by similarity); Sirt5, NAD-dependent protein deacylase sirtuin-5, mitochondrial (Q68FX9; by sequence model)
- Trypanosoma brucei brucei (strain 927/4 GUTat10.1): SIR2rp3, NAD-dependent protein deacylase SIR2rp3 (Q584D5; by sequence model)
- Xenopus laevis (African clawed frog): sirt5-a, NAD-dependent protein deacylase sirtuin-5A, mitochondrial (Q5HZN8; by sequence model); sirt5-b, NAD-dependent protein deacylase sirtuin-5B, mitochondrial (Q68F47; by sequence model)
- Xenopus tropicalis (Western clawed frog) (Silurana tropicalis): sirt5, NAD-dependent protein deacylase sirtuin-5, mitochondrial (F7DKV7; by sequence model)

Literature: PMID:28380376, PMID:24703693
